Lysophospholipids
Rattus norvegicus, Comparative Toxicogenomics Database, MeSH D008246

Effects on cell and tissue processes:
- [Thioacetamide affects phospholipid homeostasis] which affects the abundance of Lysophospholipids, in Liver (PMID 26222700)
- [Thioacetamide affects phospholipid homeostasis] which affects the abundance of Lysophospholipids, in Serum (PMID 26222700)
